ANO8: pathway-derived functional interactions
Reactome functional interaction network. Organism: Homo sapiens.

- ANO8 acts on [activation] TMPRSS2.
- ANO8 acts on and is acted on by [activation, catalysis, same complex, shared input] FAM20C.
- ANO8 is acted on by [activation] CLCA1, CLCA2, CLCA4, FAM20A.